# hsa-miR-190a-5p

Organism: Homo sapiens
Source: miRTarBase
Content: experimentally tested microRNA to target interactions; genes are those of the organism named

Repressed targets with strong evidence (5):
- MARK2 (microtubule affinity regulating kinase 2): Immunofluorescence, Luciferase reporter assay, qRT-PCR, Western blot (site GGAAAUUAGGUUGAAACAUAUCU); PMID 24009311
- KCNQ5 (potassium voltage-gated channel subfamily Q member 5): Luciferase reporter assay, Western blot (site UUCUUUAGCCAUACAUCUCACU); PMID 24446351
- IGF1 (insulin like growth factor 1): Luciferase reporter assay, qRT-PCR; PMID 24962367
- PHLPP1 (PH domain and leucine rich repeat protein phosphatase 1): Reporter assay;Western blot; qRT-PCR, Luciferase reporter assay, Western blot (site AACUUCUUUCCCUAACAUAUCA); PMID 21750348, 23396362
- FOXP2 (forkhead box P2): Luciferase reporter assay, qRT-PCR, Western blot; PMID 27382302

Tested and not found to be a functional target (1):
- CDKN1B (cyclin dependent kinase inhibitor 1B): Luciferase reporter assay; PMID 17627278

Weak evidence from HITS-CLIP, PMID 19536157 (1):
HACD4

Weak evidence from HITS-CLIP, PMID 21572407 (1):
ZNF850

Weak evidence from HITS-CLIP, PMID 23824327 (7):
- ADCYAP1R1 (ADCYAP receptor type I)
- DUSP10 (dual specificity phosphatase 10)
- ENO4 (enolase 4)
- KCNMB4 (potassium calcium-activated channel subfamily M regulatory beta subunit 4)
- MAP3K2 (mitogen-activated protein kinase kinase kinase 2)
- RAB30 (RAB30, member RAS oncogene family)
- TMEM161B (transmembrane protein 161B)

Weak evidence from HITS-CLIP, PMID 24906430 (1):
- NOTCH2NLA (notch 2 N-terminal like A)

Weak evidence from HITS-CLIP, PMID 27418678 (4):
- OMD (osteomodulin)
- HBS1L (HBS1 like translational GTPase)
- PIGM (phosphatidylinositol glycan anchor biosynthesis class M)
- SIGMAR1 (sigma receptor chaperone 1)

Weak evidence from PAR-CLIP, PMID 20371350 (4):
- KIAA0232 (KIAA0232)
- LRRC58 (leucine rich repeat containing 58)
- MRTFB (myocardin related transcription factor B)
- PM20D2 (peptidase M20 domain containing 2)

Weak evidence from PAR-CLIP, PMID 21572407 (11):
CCDC160 CSDE1 IL7R KLHL24 MED4 PGAM4 SERP1 STAMBP ZNF223 ZNF264 ZNF460

Weak evidence from PAR-CLIP, PMID 22012620 (3):
- FAM13B (family with sequence similarity 13 member B)
- INVS (inversin)
- TATDN2 (TatD DNase domain containing 2)

Weak evidence from PAR-CLIP, PMID 22100165 (5):
- CDKL2 (cyclin dependent kinase like 2)
- GPC5 (glypican 5)
- PCDHB11 (protocadherin beta 11)
- SDC3 (syndecan 3)
- TRIM5 (tripartite motif containing 5)

Weak evidence from PAR-CLIP, PMID 23446348 (8):
MSANTD4, SGMS2, CALML4, TRA2B, CYGB, IL6ST, ZNF608, BCL2L13

Weak evidence from PAR-CLIP, PMID 23592263 (9):
- SPRED1 (sprouty related EVH1 domain containing 1)
- PTPRJ (protein tyrosine phosphatase receptor type J)
- DAB2 (DAB adaptor protein 2)
- LDHA (lactate dehydrogenase A)
- FOXN2 (forkhead box N2)
- MAP3K9 (mitogen-activated protein kinase kinase kinase 9)
- ATXN7L3B (ataxin 7 like 3B)
- KLF6 (KLF transcription factor 6)
- TNRC6A (trinucleotide repeat containing adaptor 6A)

Weak evidence from PAR-CLIP, PMID 23708386 (1):
ADAMTS8

Weak evidence from PAR-CLIP, PMID 24398324 (3):
MTRNR2L10, MTRNR2L8, OVOL1
